Regulator: PPP1R9B
Type: protein
Organism: Homo sapiens
Identifier: Q96SB3
Protein name: Neurabin-2

Targets:
- PPP1R9B up-regulates F-actin_assembly (phenotype) (indirect). PMID 15996550
- PPP1R9B up-regulates the activity of ARHGEF2 by binding. PMID 15996550
- PPP1R9B up-regulates the activity of PP1 (protein family) by binding. PMID 10194355
- PPP1R9B up-regulates the activity of SPATA13 by binding. PMID 19151759
- PPP1R9B up-regulates the quantity of TIAM1 by binding. PMID 12531897